Organism: Arabidopsis thaliana
Source: PlantGSEA

Genes (16):
AIL5, AP2, AT2G25990, AT3G18930, B70, bZIP58, EIN3, LBD41, MYB67, NAC017, NAC019, SPL14, WRKY53, WRKY61, XERICO, ZFP7

Gene list: MUSTROPH_TF_HYPOXIC-STRESS_CELL-TYPE-UP
TF_more_induced-Differential gene expression analysis of hypoxic stress AND cell types (DatasetsS7 PubmedID:19843695)
Collection: Literature
